EC 5.4.2.12: phosphoglycerate mutase (2,3-diphosphoglycerate-independent) (BRENDA) (part 1 of 3)
Reaction: 2-phospho-D-glycerate = 3-phospho-D-glycerate
Class: Isomerases > Intramolecular transferases > Phosphotransferases (phosphomutases)
Synonyms: 2,3-biphosphoglycerate-independent phosphoglycerate mutase, 2,3-diphosphoglycerate-independent phosphoglycerate mutase, 2,3BPG-independent PGAM, 3-phosphoglycerate mutase, apgM, cofactor-independent phosphoglycerate mutase, cofactor-independent phosphoglycerate mutase 1, independent PGAM, independent PGM, iPGAM, iPGM, MJ0010, MJ1612, PGAM, PGM, PH0037, SSO0417
BRENDA pathways: Entner Doudoroff pathway; glycolysis
KEGG pathways: Biosynthesis of secondary metabolites; Glycine, serine and threonine metabolism; Glycolysis / Gluconeogenesis; Methane metabolism; Microbial metabolism in diverse environments
MetaCyc pathways: 1-butanol autotrophic biosynthesis (engineered); Bifidobacterium shunt; Entner-Doudoroff pathway I; Entner-Doudoroff pathway III (semi-phosphorylative); Rubisco shunt; ethene biosynthesis V (engineered); formaldehyde assimilation I (serine pathway); gluconeogenesis I; gluconeogenesis II (Methanobacterium thermoautotrophicum); gluconeogenesis III; glycerol degradation to butanol; glycolysis I (from glucose 6-phosphate); glycolysis II (from fructose 6-phosphate); glycolysis III (from glucose); glycolysis IV; glycolysis V (Pyrococcus); heterolactic fermentation; photorespiration II; photosynthetic 3-hydroxybutanoate biosynthesis (engineered); superpathway of glucose and xylose degradation

Protein:
- Triticum aestivum, Lilium longiflorum, Zea mays, Priestia megaterium, Pseudomonas syringae, Nicotiana tabacum, Ricinus communis, Neurospora crassa, Aspergillus nidulans, Bacillus subtilis, Cyberlindnera jadinii, Escherichia coli, Klebsiella aerogenes, Oryctolagus cuniculus, Saccharomyces cerevisiae, Schizosaccharomyces pombe, Zymomonas mobilis, Clostridium perfringens, Micrococcus luteus, Planococcus citreus, Sporosarcina ureae, Staphylococcus saprophyticus, Streptomyces coelicolor, Methanocaldococcus jannaschii, Pyrococcus furiosus, Geobacillus stearothermophilus, Entamoeba histolytica, Ustilago maydis, Brugia malayi, Leishmania donovani, Oryza sativa Japonica Group [Rose 1980, Wang 1996, Grana 1995, Kuhn 1995, Morris 1995, Perez de la Ossa 1994, Huang 1993, Grana 1989, McAleese 1988, Johnson 1988, Johnson 1987, Pawluk 1986, Botha 1986, Singh 1979, Watabe 1979, Chander 1998, van der Oost 2002, Rigden 2003, Saavedra 2005, Kuhn 1993, Saavedra 2008, Singh 2014, Singh 2018, Lin 2019]
- almond; Prunus dulcis [Grana 1995]
- by sequence alignment found in Arabidopsia thaliana, Oryza sativa, Anthithamnion sp., Escherichia coli, Bacillus subtilis, Bacillus megaterium, Caenorhabditis elegans [Grana 1995]
- cofactor-independent isoform; Archaeoglobus fulgidus, Trypanosoma brucei [Johnsen 2007, Djikeng 2007]
- endosymbiont of filarial parasite Brugia malayi; Wolbachia sp. [Li 2011]
- mung bean; Vigna radiata [Johnson 1987]
- potato; Solanum tuberosum [Johnson 1987]
- rice; Oryza sativa [Grisolia 1975]
- strain OT3; Pyrococcus horikoshii, Pyrococcus horikoshii OT-3 [Lokanath 2006]
- wheat; Triticum aestivum [Ray 1972, Grisolia 1962, Johnson 1988, Smith 1985, Gatehouse 1977, Grisolia 1975]
- apgM (Q980A0); Saccharolobus solfataricus, Saccharolobus solfataricus DSM 1617 [Potters 2003, Haferkamp 2011]
- apgM (Q9HL27) (cofactor-dependent isoform); Thermoplasma acidophilum [Johnsen 2007]
- apgM1 (Q59007), apgM2 (Q60326); Methanocaldococcus jannaschii, Methanocaldococcus jannaschii DSM 2661 [Graham 2002]
- D7R810; Leishmania donovani [Tandon 2018]
- EHI_050940 (C4LTW4); Entamoeba histolytica, Entamoeba histolytica HM1 IMSS [la Cruz 2018]
- F4ZE01; Dirofilaria immitis [Li 2011]
- gpmI (F4ZE02); Wolbachia endosymbiont of Dirofilaria immitis [Li 2011]
- gpmI (Q2G029); Staphylococcus aureus, Staphylococcus aureus NCTC 8325 [Roychowdhury 2014, Roychowdhury 2015]
- gpmI (Q5GSN3); Wolbachia sp. [Foster 2009]
- gpmI (Q81X77); Bacillus anthracis [Nukui 2007]
- gpmI (Q9X519); Geobacillus stearothermophilus [Jedrzejas 2000, Chander 1999]
- ipgm-1 (G5EFZ1); Caenorhabditis elegans [Zhang 2004, Crowther 2014]
- ipgm-1 (Q4VWF8); Brugia malayi [Zhang 2004, Crowther 2014]
- pgam (Q86N96); Leishmania mexicana [Poonperm 2003, Nowicki 2009]
- pgam (Q86N96) (sp. mexicana); Leishmania mexicana [Guerra 2004]
- PGAM (Q9NG18); Trypanosoma brucei [Chevalier 2000, Mercaldi 2012]
- PGM1 (O04499), PGM2 (Q9M9K1) (PGM1 (O04499): PMG1; PGM2 (Q9M9K1): PMG2); Arabidopsis thaliana [Zhao 2011]

Reaction and mechanism:
- 2-phospho-D-glycerate = 3-phospho-D-glycerate (in the phospho-D-glycerate-free state the enzyme assumes an open conformation. Upon substrate binding the enzyme closes to the catalytically functional conformation, in the closed form the enzyme catalyzes 2/3-phospho-D-glycerate isomerization resulting in product release. Product release causes opening of the enzyme and return to the open conformation); Bacillus anthracis [Nukui 2007]

Natural substrates and products:
- 2-phospho-D-glycerate -> 3-phospho-D-glycerate; Methanocaldococcus jannaschii, Methanocaldococcus jannaschii DSM 2661, Staphylococcus aureus, Staphylococcus aureus NCTC 8325 [Graham 2002, Roychowdhury 2014]
- 2-phospho-D-glycerate <=> 3-phospho-D-glycerate; Leishmania mexicana, Bacillus subtilis, Micrococcus luteus, Streptomyces coelicolor, Clostridium perfringens, Staphylococcus saprophyticus, Sporosarcina ureae, Planococcus citreus, Geobacillus stearothermophilus, Trypanosoma brucei, Pyrococcus furiosus, Methanocaldococcus jannaschii, Saccharolobus solfataricus, Dirofilaria immitis, Wolbachia sp., Arabidopsis thaliana, Brugia malayi, Staphylococcus aureus, Staphylococcus aureus NCTC 8325, Entamoeba histolytica, Entamoeba histolytica HM1 IMSS, Leishmania donovani, Caenorhabditis elegans [Poonperm 2003, Chander 1998, Jedrzejas 2000, Chevalier 2000, van der Oost 2002, Potters 2003, Rigden 2003, Chander 1999, Li 2011, Mercaldi 2012, Zhao 2011, Singh 2014, Roychowdhury 2015, la Cruz 2018, Singh 2018, Tandon 2018, Crowther 2014]
- 3-phospho-D-glycerate <=> 2-phospho-D-glycerate; Brugia malayi, Staphylococcus aureus, Staphylococcus aureus NCTC 8325, Entamoeba histolytica, Entamoeba histolytica HM1 IMSS, Leishmania donovani, Caenorhabditis elegans [Singh 2014, Roychowdhury 2015, la Cruz 2018, Singh 2018, Tandon 2018, Crowther 2014]

Substrates and products:
- (2R)-3-phosphoglycerate <=> (2R)-2-phosphoglycerate; Oryza sativa Japonica Group [Lin 2019]
- 2-[5-amino-2-(4-fluoro-phenyl)-6-oxo-6H-pyrimidin-1-yl]-N-(1-benzyl-2-oxo-2-thiazol-2-yl-ethyl)-acetamide -> ?; Geobacillus stearothermophilus [Chander 1999]
- 2-phospho-D-glycerate -> 3-phospho-D-glycerate; Saccharolobus solfataricus, Saccharolobus solfataricus DSM 1617 [Haferkamp 2011]
- 2-phospho-D-glycerate <=> 3-phospho-D-glycerate; Ricinus communis, Leishmania mexicana, Entamoeba histolytica, Caenorhabditis elegans, Brugia malayi, Bacillus anthracis, Archaeoglobus fulgidus, Thermoplasma acidophilum, Ustilago maydis, Wolbachia sp., Wolbachia endosymbiont of Dirofilaria immitis [Botha 1986, Guerra 2004, Saavedra 2005, Zhang 2004, Nukui 2007, Johnsen 2007, Saavedra 2008, Foster 2009, Nowicki 2009, Li 2011]
- 2-Phosphoglycerate -> 3-Phosphoglycerate; Pseudomonas syringae, Bacillus subtilis [Morris 1995, Watabe 1979]
- 3-phospho-D-glycerate -> 2-phospho-D-glycerate; Saccharolobus solfataricus, Saccharolobus solfataricus DSM 1617 [Haferkamp 2011]
- 3-phospho-D-glycerate <=> 2-phospho-D-glycerate; Ricinus communis, Methanocaldococcus jannaschii, Leishmania mexicana, Entamoeba histolytica, Caenorhabditis elegans, Brugia malayi, Bacillus anthracis, Archaeoglobus fulgidus, Thermoplasma acidophilum, Dirofilaria immitis, Wolbachia sp., Wolbachia endosymbiont of Dirofilaria immitis, Trypanosoma brucei [Botha 1986, van der Oost 2002, Guerra 2004, Saavedra 2005, Zhang 2004, Nukui 2007, Johnsen 2007, Li 2011, Mercaldi 2012]
- 3-Phosphoglycerate -> 2-Phosphoglycerate; Zymomonas mobilis, Bacillus subtilis, Oryza sativa [Pawluk 1986, Watabe 1979, Grisolia 1975]
- 3-Phosphoglycerate -> 2-Phosphoglycerate (r); Zea mays, Triticum aestivum [Grana 1989, Grisolia 1975]

Cofactors:
- 2,3-bisphosphoglycerare independend PGM; Geobacillus stearothermophilus [Jedrzejas 2000]
- 2,3-bisphosphoglycerate indepencent iPGAM; Trypanosoma brucei [Chevalier 2000]
- 2,3-bisphosphoglycerate independent phosphoglycerate mutase; Bacillus subtilis, Micrococcus luteus, Streptomyces coelicolor, Clostridium perfringens, Staphylococcus saprophyticus, Sporosarcina ureae, Planococcus citreus, Pyrococcus furiosus, Methanocaldococcus jannaschii, Geobacillus stearothermophilus, Leishmania mexicana, Caenorhabditis elegans [Chander 1998, van der Oost 2002, Rigden 2003, Guerra 2004, Zhang 2004]
- 2,3-bisphosphoglycerate is not required as a cofactor; Wolbachia endosymbiont of Dirofilaria immitis, Dirofilaria immitis [Li 2011]
- 2,3-bisphosphoglycerate phosphoglycerate mutase; Geobacillus stearothermophilus [Chander 1999]
- 2,3-bisphosphoglycerate-independent iPGAM; Leishmania mexicana [Poonperm 2003]
- 2,3-bisphosphoglycerate-independent phosphoglycerate mutase; Entamoeba histolytica, Brugia malayi [Saavedra 2005, Zhang 2004]
- PGAM activity is 2,3-bisphosphoglycerate cofactor independent; Ustilago maydis [Saavedra 2008]
- cofactor-independent; Wolbachia sp. [Foster 2009]
- phosphoglycerate mutase is cofactor-independent; Leishmania mexicana [Nowicki 2009]
- the enzyme is independent from 2,3-bisphosphoglycerate; Brugia malayi, Staphylococcus aureus, Entamoeba histolytica, Leishmania donovani, Caenorhabditis elegans [Singh 2014, Roychowdhury 2015, la Cruz 2018, Singh 2018, Tandon 2018, Crowther 2014]
- the enzyme is not dependent from 2,3-bisphosphoglycerate; Staphylococcus aureus [Roychowdhury 2014]

Metals and ions:
- Cd2+, Zn2+, Fe2+, Ni2+, Cu2+, Mg2+, Ca2+, Sr2+, or Ba2+ give no more than 4% of the activity of EDTA-treated enzyme reactivated with Mn2+; Priestia megaterium [Kuhn 1993]
- no metal ion requirement; Nicotiana tabacum, Ricinus communis [Huang 1993]
- no metal ions required for activity; Micrococcus luteus, Streptomyces coelicolor [Chander 1998]
- no requirement for divalent metal ions; Ricinus communis [Botha 1986]
- Ca2+ (1 mm, 19% of activity with 0.5 mM Mn2+); Staphylococcus saprophyticus [Chander 1998]
- Cd2+ (divalent cation required for activity); Saccharolobus solfataricus [Potters 2003]
- Co2+ (divalent cation required for activity, 3times higher activity than with Mn2+); Saccharolobus solfataricus [Potters 2003]
- Co2+ (required for activity, 2fold higher activity at 0.4 mM than with 0.5 mM Mn2+); Clostridium perfringens [Chander 1998]
- Co2+ (two Co2+ are coordinated within the active site); Leishmania mexicana [Nowicki 2009]
- Co2+ (two metal sites (M1 and M2) containing cobalt ions are present in the phosphatase domain of the enzyme structure, interaction between Asp319 and the metal bound to the active site, contribution to the domain movement); Trypanosoma brucei [Mercaldi 2012]
- CoCl2 (inhibition by EDTA is reversible by incubation with CoCl2, but not MnCl2, FeSO4, CuSo4, NiCl2, ZnCl2); Leishmania mexicana [Guerra 2004]
- Mg2+ (10 mM, slight activation); Pyrococcus furiosus, Methanocaldococcus jannaschii [van der Oost 2002]
- Mg2+ (Mn2+ and Mg2+ are required for thermal stability); Archaeoglobus fulgidus [Johnsen 2007]
- Mn2+ (absolutely required for activity, maximal activation at 1 mM); Geobacillus stearothermophilus [Jedrzejas 2000]
- Mn2+ (activation, best achieved in buffer of tetramethylenediamine tetraacetate or trimethylenediamine tetraacetate); Priestia megaterium [Kuhn 1995]
- Mn2+ (dependent on); Staphylococcus aureus [Roychowdhury 2014, Roychowdhury 2015]
- Mn2+ (divalent cation required for activity); Saccharolobus solfataricus [Potters 2003]
- Mn2+ (in presence of 5 mM Mg2+, 2-3fold stimulation by 0.05 mM Mn2+. Mn2+ and Mg2+ are required for thermal stability); Archaeoglobus fulgidus [Johnsen 2007]
- Mn2+ (required for activity); Bacillus subtilis, Clostridium perfringens, Staphylococcus saprophyticus, Sporosarcina ureae, Planococcus citreus, Geobacillus stearothermophilus [Chander 1998, Chander 1999]
- Mn2+ (specific activator, none of the metal ions tested reaches more than 4% of the activity of EDTA-treated enzyme reactivated with Mn2+. Activation by Mn2+ is strongly pH-dependent within the physiological range); Priestia megaterium [Kuhn 1993]

Activators (+):
- independent on 2,3-bisphosphoglycerate; Dirofilaria immitis, Wolbachia sp., Trypanosoma brucei, Arabidopsis thaliana [Li 2011, Mercaldi 2012, Zhao 2011]
- no influence on activity: DL-sulfolactate, L-sulfolactate, dihydroxyacetone phosphate, DL-glycerate, DL-alpha-glycerophosphate, 3-hydroxypropionate, L-lactate, 3-mercaptopropionate, 2-mercaptopropionate, phosphoenolpyruvate, O-phosphoserine, DL-o-phosphothreonine, propionate; Bacillus subtilis [Watabe 1979]
- no influence on activity: fructose 6-phosphate, fructose 1,6-bisphosphate, glucose 6-phosphate, citric acid, malate, glyoxylate, phosphoenolpyruvate, pyruvate, phosphoglycolate, glyceric acid, alpha-glycerophosphate, iodoacetamide, Gly, Ser, diphosphate, 2,3-diglycerophosphate; Ricinus communis [Botha 1986]
- 2,3-bisphosphoglycerate (strictly required, Km value 0.017 mM); Archaeoglobus fulgidus, Thermoplasma acidophilum [Johnsen 2007]
- 2,3-diphosphoglycerate; Escherichia coli, Saccharomyces cerevisiae, Oryctolagus cuniculus, Schizosaccharomyces pombe, Zymomonas mobilis [Johnson 1987, Pawluk 1986]
- 2,3-diphosphoglycerate (no cofactor); Lilium longiflorum, Zea mays, Bacillus subtilis, Priestia megaterium, Triticum aestivum, Oryza sativa [Wang 1996, Perez de la Ossa 1994, Singh 1979, Watabe 1979, Gatehouse 1977, Grisolia 1975]
- 2,3-diphosphoglycerate no cofactor; Neurospora crassa [McAleese 1988]
- 2,3-diphosphoglycerate plant enzyme does not require a cofactor; Triticum aestivum [Rose 1980]

Inhibitors (-):
- no influence on activity: DL-sulfolactate, L-sulfolactate, dihydroxyacetone phosphate, DL-glycerate, DL-alpha-glycerophosphate, 3-hydroxypropionate, L-lactate, 3-mercaptopropionate, 2-mercaptopropionate, phosphoenolpyruvate, O-phosphoserine, DL-o-phosphothreonine, propionate, Li+, Ca2+, Co2+, Mg2+, Fe3+, Cr3+; Bacillus subtilis [Watabe 1979]
- no influence on activity: fructose 6-phosphate, fructose 1,6-bisphosphate, glucose 6-phosphate, citric acid, malate, glyoxylate, phosphoenolpyruvate, pyruvate, phosphoglycolate, glyceric acid, alpha-glycerophosphate, iodoacetamide, Gly, Ser, diphosphate, 2,3-diglycerophosphate; Ricinus communis [Botha 1986]
- not EDTA; Cyberlindnera jadinii, Escherichia coli, Klebsiella aerogenes, Oryctolagus cuniculus, Saccharomyces cerevisiae, Schizosaccharomyces pombe [Johnson 1987]
- not inhibitory: vanadate; Brugia malayi, Caenorhabditis elegans [Zhang 2004]
- not inhibitory: vanadate, cloride, sulfate; Leishmania mexicana [Guerra 2004]
- not tetrathionate; Zea mays [Grana 1989]
- 1,10-phenanthrolin-5-amine; Brugia malayi, Caenorhabditis elegans [Crowther 2014]
- 1,10-phenanthroline; Triticum aestivum [Smith 1985]
- 1-methyl-2-(methylthio)-1H-benzimidazole-5-carboxamide (54% inhibition at 0.1 mM); Entamoeba histolytica [la Cruz 2018]
- 1-methyl-2-(methylthio)-N-(5-nitro-1,3-thiazol-2-yl)-1H-benzimidazole-6-carboxamide (47% inhibition at 0.1 mM); Entamoeba histolytica [la Cruz 2018]
- 1H-benzimidazole-5-carboxylic acid (69% inhibition at 0.1 mM); Entamoeba histolytica [la Cruz 2018]
- 2,3-Butanedione; Bacillus subtilis [Watabe 1979]
- 2-(4-nitrophenyl)-1H-benzimidazole-7-carboxylic acid (56% inhibition at 0.1 mM); Entamoeba histolytica [la Cruz 2018]
- 2-cyclohexyl-5-ethylthieno[3,2-d][1,2]thiazol-2-ium; Brugia malayi, Caenorhabditis elegans [Crowther 2014]
- 6-chloro-2-(4-nitrophenyl)-1H-benzimidazole-7-carboxylic acid (59% inhibition at 0.1 mM); Entamoeba histolytica [la Cruz 2018]
- 6-chloro-2-(methylthio)-1H-benzimidazole-5-carboxylic acid (73% inhibition at 0.1 mM); Entamoeba histolytica [la Cruz 2018]
- 6-chloro-2-(methylthio)-N-(5-nitro-1,3-thiazol-2-yl)-1H-benzimidazole-5-carboxamide (47% inhibition at 0.1 mM); Entamoeba histolytica [la Cruz 2018]
- 8-hydroxyquinoline 5-sulfonic acid; Aspergillus nidulans, Triticum aestivum, Bacillus subtilis, Solanum tuberosum, Vigna radiata [Johnson 1988, Johnson 1987, Smith 1985]
- 8-hydroxyquinoline 5-sulfonic acid (not inhibitory); Cyberlindnera jadinii, Escherichia coli, Klebsiella aerogenes, Oryctolagus cuniculus, Saccharomyces cerevisiae, Schizosaccharomyces pombe [Johnson 1987]
- Cd2+; Bacillus subtilis [Watabe 1979]
- Cu2+; Bacillus subtilis [Watabe 1979]
- diethyl dicarbonate (irreversible inhibition, saturating concentrations of substrate protect); Leishmania mexicana [Guerra 2004]
- EDTA; Aspergillus nidulans, Triticum aestivum, Bacillus subtilis, Priestia megaterium, Solanum tuberosum, Vigna radiata [Johnson 1988, Johnson 1987, Smith 1985, Singh 1979, Watabe 1979]
- EDTA (1 mM, 10% residual activity at pH 8.0, reversible by incubation with CoCl2, but not MnCl2, FeSO4, CuSo4, NiCl2, ZnCl2); Leishmania mexicana [Guerra 2004]
- EDTA (2 mM, 20% inhibition); Methanocaldococcus jannaschii, Pyrococcus furiosus [van der Oost 2002]
- EDTA (complete inactivation, reactivation by Mn2+); Priestia megaterium [Kuhn 1993]
- EDTA (not inhibitory); Cyberlindnera jadinii, Escherichia coli, Klebsiella aerogenes, Oryctolagus cuniculus, Saccharomyces cerevisiae, Schizosaccharomyces pombe [Johnson 1987]
- EGTA; Triticum aestivum [Smith 1985]
- Genzyme-2; Brugia malayi, Caenorhabditis elegans [Crowther 2014]
- Hg2+; Bacillus subtilis [Watabe 1979]
- iodoacetate; Priestia megaterium [Singh 1979]
- N-ethylmaleimide; Priestia megaterium [Singh 1979]
- NCDS-1; Brugia malayi, Caenorhabditis elegans [Crowther 2014]
- Ni2+; Bacillus subtilis [Watabe 1979]
- p-mercuribenzoate; Triticum aestivum [Smith 1985]
- Pb2+; Bacillus subtilis [Watabe 1979]
- phosphate (100 mM, 70% residual activity); Leishmania mexicana [Guerra 2004]
- Sodium metavanadate (0.01 mM and 0.1 mM, 50% and 90% inhibition of phosphoglycerate mutase activity, respectively); Streptomyces coelicolor [Chander 1998]
- Sodium metavanadate (not inhibitory); Zea mays [Grana 1989]
- SPB00184 (i.e. 2-hydroxyiminoindane-1,3-dione); Leishmania donovani [Tandon 2018]
- Tannic acid; Brugia malayi, Caenorhabditis elegans [Crowther 2014]
- TL00638 (i.e. 1-methyl-1H-imidazole-4,5-dicarboxylic acid); Leishmania donovani [Tandon 2018]
- vanadate (up to 0.1 mM, 90% maximal inhibition. Inhibition may be partially reversed by EDTA); Thermoplasma acidophilum [Johnsen 2007]
- Zn2+; Bacillus subtilis [Watabe 1979]
- Zn2+ (10 mM, 81% inhibition); Methanocaldococcus jannaschii [van der Oost 2002]
- Zn2+ (10 mM, 85% inhibition); Pyrococcus furiosus [van der Oost 2002]

IC50:
- 0.0067 mM for 2-cyclohexyl-5-ethylthieno[3,2-d][1,2]thiazol-2-ium (pH and temperature not specified in the publication); Caenorhabditis elegans [Crowther 2014]
- 0.0104 mM for 2-cyclohexyl-5-ethylthieno[3,2-d][1,2]thiazol-2-ium (pH and temperature not specified in the publication); Brugia malayi [Crowther 2014]
- 0.0373 mM for TL00638 (at pH 7.6 and 37°C); Leishmania donovani [Tandon 2018]
- 0.0383 mM for 1,10-phenanthrolin-5-amine (pH and temperature not specified in the publication); Brugia malayi [Crowther 2014]
- 0.0609 mM for SPB00184 (at pH 7.6 and 37°C); Leishmania donovani [Tandon 2018]

KM:
- Michaelis-Menten kinetics; Dirofilaria immitis, Wolbachia sp. [Li 2011]
- 0.04 mM for 3-phospho-D-glycerate (65°C, pH not specified in the publication); Saccharolobus solfataricus [Haferkamp 2011]
- 0.06 mM for 2-phospho-D-glycerate (2-phosphoglycerate, cytosolic enzyme); Ricinus communis [Botha 1986]
- 0.066 mM for 2-phospho-D-glycerate (pH 7.0, 37°C); Entamoeba histolytica [Saavedra 2005]
- 0.1 mM for 3-phospho-D-glycerate (70°C, pH not specified in the publication); Saccharolobus solfataricus [Haferkamp 2011]
- 0.106 mM for 2-phospho-D-glycerate (pH 6.0, 37°C); Entamoeba histolytica [Saavedra 2005]
- 0.11 mM for 2-phospho-D-glycerate (80°C, pH not specified in the publication); Saccharolobus solfataricus [Haferkamp 2011]
- 0.11 mM for 2-phospho-D-glycerate (pH 7.6, 25°C); Leishmania mexicana [Guerra 2004]
- 0.11 mM for 3-phospho-D-glycerate (80°C, pH not specified in the publication); Saccharolobus solfataricus [Haferkamp 2011]
- 0.112 mM for 2-phospho-D-glycerate (plastidic enzyme); Ricinus communis [Botha 1986]
- 0.143 mM for 2-phospho-D-glycerate (at pH 7.6 and 37°C); Leishmania donovani [Tandon 2018]
- 0.148 mM for 3-phospho-D-glycerate (recombinant enzyme, pH 7.4, 37°C); Trypanosoma brucei [Mercaldi 2012]
- 0.15 mM for 2-phospho-D-glycerate (70°C, pH not specified in the publication); Saccharolobus solfataricus [Haferkamp 2011]
- 0.15 mM for 3-phospho-D-glycerate; Trypanosoma brucei [Chevalier 2000]
- 0.16 mM for 2-phospho-D-glycerate; Trypanosoma brucei [Chevalier 2000]
- 0.2 mM for 2-phospho-D-glycerate (pH 7.0, 50°C); Archaeoglobus fulgidus [Johnsen 2007]
- 0.26 mM for 2-phospho-D-glycerate (65°C, pH not specified in the publication); Saccharolobus solfataricus [Haferkamp 2011]
- 0.27 mM for 3-phospho-D-glycerate (pH 7.6, 25°C); Leishmania mexicana [Guerra 2004]
- 0.302 mM for 3-phospho-D-glycerate (at pH 7.6 and 37°C); Leishmania donovani [Tandon 2018]
- 0.324 mM for 3-phosphoglycerate; Zea mays [Grana 1989]
- 0.33 mM for 3-phospho-D-glycerate (50°C, pH 8.0); Methanocaldococcus jannaschii [van der Oost 2002]
- 0.33 mM for 3-phospho-D-glycerate (cytosolic enzyme); Ricinus communis [Botha 1986]
- 0.369 mM for 2-phosphoglycerate; Zea mays [Grana 1989]
- 0.37 mM for 3-phospho-D-glycerate (at pH 7.9 and 20°C); Brugia malayi [Crowther 2014]
- 0.38 mM for 3-phospho-D-glycerate (at pH 7.9 and 20°C); Caenorhabditis elegans [Crowther 2014]
- 0.43 mM for 3-phospho-D-glycerate (plastidic enzyme); Ricinus communis [Botha 1986]
- 0.49 mM for 3-phospho-D-glycerate (50°C, pH 8.0); Pyrococcus furiosus [van der Oost 2002]
- 0.5 mM for 3-phospho-D-glycerate (pH 7.0, 37°C); Entamoeba histolytica [Saavedra 2005]
- 0.55 mM for 3-phospho-D-glycerate (in 30 mM Tris-HCl, 5 mM MgSO4, 20 mM KCl, pH 7.5, at 30°C); Wolbachia endosymbiont of Dirofilaria immitis [Li 2011]
- 0.55 mM for 3-phospho-D-glycerate (recombinant His-tagged enzyme, pH 7.5, 30°C); Wolbachia sp. [Li 2011]
- 0.58 mM for 3-phospho-D-glycerate (in 30 mM Tris-HCl, 5 mM MgSO4, 20 mM KCl, pH 7.5, at 30°C); Dirofilaria immitis [Li 2011]
- 0.58 mM for 3-phospho-D-glycerate (recombinant His-tagged enzyme, pH 7.5, 30°C); Dirofilaria immitis [Li 2011]
- 0.773 mM for 3-phospho-D-glycerate (at pH 6.0 and 37°C); Entamoeba histolytica [la Cruz 2018]
- 0.83 mM for 3-phospho-D-glycerate (pH 6.0, 37°C); Entamoeba histolytica [Saavedra 2005]
- 1.1 mM for 2-phospho-D-glycerate (pH 7.0, 50°C); Thermoplasma acidophilum [Johnsen 2007]
- 1.1 mM for 3-phosphoglycerate; Zymomonas mobilis, Bacillus subtilis [Pawluk 1986, Watabe 1979]
- 1.47 mM for 2-phosphoglycerate; Bacillus subtilis [Watabe 1979]
- 3.3 mM for 3-phospho-D-glycerate (pH 7.0, 50°C); Archaeoglobus fulgidus, Thermoplasma acidophilum [Johnsen 2007]
- 3.6 mM for 3-phospho-D-glycerate (25°C, pH 6.0); Bacillus subtilis [Chander 1998]
- 4.2 mM for 3-phospho-D-glycerate (25°C, pH 7.0); Clostridium perfringens [Chander 1998]
- 4.4 mM for 2-[5-Amino-2-(4-fluoro-phenyl)-6-oxo-6H-pyrimidin-1-yl]-N-(1-benzyl-2-oxo-2-thiazol-2-yl-ethyl)-acetamide (pH 7.4, 1 mM Mn2+); Geobacillus stearothermophilus [Chander 1999]
- 4.4 mM for 3-phospho-D-glycerate (25°C, pH 7.0); Bacillus subtilis [Chander 1998]
- 4.9 mM for 3-phospho-D-glycerate (25°C, pH 8.0); Bacillus subtilis, Clostridium perfringens [Chander 1998]
- 5.2 mM for 3-phospho-D-glycerate (25°C, pH 6.0); Clostridium perfringens [Chander 1998]

References:
[Rose 1980] Rose, Z.B. The enzymology of 2,3-bisphosphoglycerate (1980), Adv. Enzymol. Relat. Areas Mol. Biol., 51, 211-253.
[Ray 1972] Ray, W.J.; Peck, E.J. Phosphomutases (1972), The Enzymes, 3rd Ed. (Boyer, P. D. , ed. ), 6, 407-477.
[Grisolia 1962] Grisolia, S. Phosphoglyceric acid mutases (1962), Methods Enzymol., 5, 236-242.
[Wang 1996] Wang, J.L.; Walling, L.L.; Jauh, G.Y.; Gu, Y.Q.; Lord, E.M. Lily cofactor-independent phosphoglycerate mutase: purification, partial sequencing and immunolocalization (1996), Planta, 200, 343-352.
[Grana 1995] Grana, X.; Perez de la Ossa, P.; Broceno, C.; Stoecker, M.; Garriga, J.; Puigdomenech, P.; Climent, F. 2,3-Bisphosphoglycerate-independent phosphoglycerate mutase is conserved among different phylogenic kingdoms (1995), Comp. Biochem. Physiol. B, 112, 287-293.
[Kuhn 1995] Kuhn, N.J.; Setlow, B.; Setlow, P.; Cammack, R.; Williams, R. Cooperative Manganese (II) activation of 3-phosphoglycerate mutase of Bacillus megaterium: a biological pH-sensing mechanism in bacterial spore formation and germination (1995), Arch. Biochem. Biophys., 320, 35-42.
[Morris 1995] Morris, V.L.; Jackson, D.P.; Grattan, M.; Ainsworth, T.; Cuppels, D.A. Isolation and sequence analysis of the Pseudomonas syringae pv. tomato gene encoding a 2,3-diphosphoglycerate-independent phosphoglyceromutase (1995), J. Bacteriol., 177, 1727-1733.
[Perez de la Ossa 1994] Perez de la Ossa, P.; Grana, X.; Ruiz-Lozano, P.; Climent, F. Isolation and characterization of cofactor-independent phosphoglycerate mutase gene from maize (1994), Biochem. Biophys. Res. Commun., 203, 1204-1209.
[Huang 1993] Huang, Y.; Blakeley, S.D.; McAleese, S.M.; Fothergill-Gilmore, L.A.; Dennis, D.T. Higher-plant cofactor-independent phosphoglyceromutase: purification, molecular characterization and expression (1993), Plant Mol. Biol., 23, 1039-1053.
[Grana 1989] Grana, X.; Urena, J.; Ludevid, D.; Carreras, J.; Climent, F. Purification, characterization and immunological properties of 2,3-bisphosphoglycerate-independent phosphoglycerate mutase from maize (Zea mays) seeds (1989), Eur. J. Biochem., 186, 149-153.
[McAleese 1988] McAleese, S.M.; Dunbar, B.; Kay, I.; Fothergill-Gilmore, L.A. Cofactor-independent monophosphoglycerate mutase (1988), Biochem. Soc. Trans., 16, 558-559.
[Johnson 1988] Johnson, C.M.; Price, N.C. Do metal ions promote the re-activation of the 2,3-bisphosphoglycerate-independent phosphoglycerate mutases? (1988), Biochem. J., 252, 111-117.
[Johnson 1987] Johnson, C.M.; Gore, M.J.; Price, N.C. Co-factor-independent phosphoglycerate mutases (1987), Biochem. Soc. Trans., 15, 878.
[Pawluk 1986] Pawluk, A.; Scopes, R.K.; Griffiths-Smith, K. Isolation and properties of the glycolytic enzymes from Zymomonas mobilis. The five enzymes from glyceraldehyde-3-phosphate dehydrogenase through to pyruvate kinase (1986), Biochem. J., 238, 275-281.
[Botha 1986] Botha, F.C.; Dennis, D.T. Isozymes of phosphoglyceromutase from the developing endosperm of Ricinus communis: isolation and kinetic properties (1986), Arch. Biochem. Biophys., 245, 96-103.
[Smith 1985] Smith, G.C.; Hass, L.F. Wheat germ phosphoglycerate mutase: purification, polymorphism, and inhibition (1985), Biochem. Biophys. Res. Commun., 131, 743-749.
[Singh 1979] Singh, R.P.; Setlow, P. Purification and properties of phosphoglycerate phosphomutase from spores and cells of Bacillus megaterium (1979), J. Bacteriol., 137, 1024-1027.
[Watabe 1979] Watabe, K.; Freese, E. Purification and properties of the manganese-dependent phosphoglycerate mutase of Bacillus subtilis (1979), J. Bacteriol., 137, 773-778.
[Gatehouse 1977] Gatehouse, J.A.; Knowles, J.R. Phosphoglycerate mutase from wheat germ. Studies with isotopically labeled 3-phospho-D-glycerates showing that the catalyzed reaction is intramolecular (1977), Biochemistry, 16, 3045-3052.
[Grisolia 1975] Grisolia, S.; Carreras, J. Phosphoglycerate mutase from wheat germ (2,3-PGA-independent) (1975), Methods Enzymol., 42, 429-435.
[Poonperm 2003] Poonperm, B.; Guerra, D.G.; McNae, I.W.; Fothergill-Gilmore, L.A.; Walkinshaw, M.D. Expression, purification, crystallization and preliminary crystallographic analysis of Leishmania mexicana phosphoglycerate mutase (2003), Acta Crystallogr. Sect. D, 59, 1313-1316.
[Chander 1998] Chander, M.; Setlow, B.; Setlow, P. The enzymatic activity of phosphoglycerate mutase from gram-positive endospore-forming bacteria requires Mn2+ and is pH sensitive (1998), Can. J. Microbiol., 44, 759-767.
[Jedrzejas 2000] Jedrzejas, M.J.; Chander, M.; Setlow, P.; Krishnasamy, G. Structure and mechanism of action of a novel phosphoglycerate mutase from Bacillus stearothermophilus (2000), EMBO J., 19, 1419-1431.
[Chevalier 2000] Chevalier, N.; Rigden, D.J.; Van Roy, J.; Opperdoes, F.R.; Michels, P.A. Trypanosoma brucei contains a 2,3-bisphosphoglycerate independent phosphoglycerate mutase (2000), Eur. J. Biochem., 267, 1464-1472.
[van der Oost 2002] van der Oost, J.; Huynen, M.A.; Verhees, C.H. Molecular characterization of phosphoglycerate mutase in archaea (2002), FEMS Microbiol. Lett., 212, 111-120.
[Potters 2003] Potters, M.B.; Solow, B.T.; Bischoff, K.M.; Graham, D.E.; Lower, B.H.; Helm, R.; Kennelly, P.J. Phosphoprotein with phosphoglycerate mutase activity from the archaeon Sulfolobus solfataricus (2003), J. Bacteriol., 185, 2112-2121.
[Rigden 2003] Rigden, D.J.; Lamani, E.; Mello, L.V.; Littlejohn, J.E.; Jedrzejas, M.J. Insights into the catalytic mechanism of cofactor-independent phosphoglycerate mutase from X-ray crystallography, simulated dynamics and molecular modeling (2003), J. Mol. Biol., 328, 909-920.
[Chander 1999] Chander, M.; Setlow, P.; Lamani, E.; Jedrzejas, M.J. Structural studies on a 2,3-diphosphoglycerate independent phosphoglycerate mutase from Bacillus stearothermophilus (1999), J. Struct. Biol., 126, 156-165.
[Guerra 2004] Guerra, D.G.; Vertommen, D.; Fothergill-Gilmore, L.A.; Opperdoes, F.R.; Michels, P.A. Characterization of the cofactor-independent phosphoglycerate mutase from Leishmania mexicana mexicana. Histidines that coordinate the two metal ions in the active site show different susceptibilities to irreversible chemical modification (2004), Eur. J. Biochem., 271, 1798-1810.
[Saavedra 2005] Saavedra, E.; Encalada, R.; Pineda, E.; Jasso-Chavez, R.; Moreno-Sanchez, R. Glycolysis in Entamoeba histolytica. Biochemical characterization of recombinant glycolytic enzymes and flux control analysis (2005), FEBS J., 272, 1767-1783.
[Zhang 2004] Zhang, Y.; Foster, J.M.; Kumar, S.; Fougere, M.; Carlow, C.K. Cofactor-independent phosphoglycerate mutase has an essential role in Caenorhabditis elegans and is conserved in parasitic nematodes (2004), J. Biol. Chem., 279, 37185-37190.
[Lokanath 2006] Lokanath, N.K.; Kunishima, N. Purification, crystallization and preliminary X-ray crystallographic analysis of the archaeal phosphoglycerate mutase PH0037 from Pyrococcus horikoshii OT3 (2006), Acta Crystallogr. Sect. F, 62, 788-790.
[Kuhn 1993] Kuhn, N.J.; Setlow, B.; Setlow, P. Manganese(II) activation of 3-phosphoglycerate mutase of Bacillus megaterium: pH-sensitive interconversion of active and inactive forms (1993), Arch. Biochem. Biophys., 306, 342-349.
[Nukui 2007] Nukui, M.; Mello, L.V.; Littlejohn, J.E.; Setlow, B.; Setlow, P.; Kim, K.; Leighton, T.; Jedrzejas, M.J. Structure and molecular mechanism of Bacillus anthracis cofactor-independent phosphoglycerate mutase: a crucial enzyme for spores and growing cells of Bacillus species (2007), Biophys. J., 92, 977-988.
[Johnsen 2007] Johnsen, U.; Schoenheit, P. Characterization of cofactor-dependent and cofactor-independent phosphoglycerate mutases from Archaea (2007), Extremophiles, 11, 647-657.
[Djikeng 2007] Djikeng, A.; Raverdy, S.; Foster, J.; Bartholomeu, D.; Zhang, Y.; El-Sayed, N.M.; Carlow, C. Cofactor-independent phosphoglycerate mutase is an essential gene in procyclic form Trypanosoma brucei (2007), Parasitol. Res., 100, 887-892.
[Saavedra 2008] Saavedra, E.; Ramos-Casillas, L.E.; Marin-Hernandez, A.; Moreno-Sanchez, R.; Guerra-Sanchez, G. Glycolysis in Ustilago maydis (2008), FEMS Yeast Res., 8, 1313-1323.
[Foster 2009] Foster, J.M.; Raverdy, S.; Ganatra, M.B.; Colussi, P.A.; Taron, C.H.; Carlow, C.K. The Wolbachia endosymbiont of Brugia malayi has an active phosphoglycerate mutase: a candidate target for anti-filarial therapies (2009), Parasitol. Res., 104, 1047-1052.
[Nowicki 2009] Nowicki, M.W.; Kuaprasert, B.; McNae, I.W.; Morgan, H.P.; Harding, M.M.; Michels, P.A.; Fothergill-Gilmore, L.A.; Walkinshaw, M.D. Crystal structures of Leishmania mexicana phosphoglycerate mutase suggest a one-metal mechanism and a new enzyme subclass (2009), J. Mol. Biol., 394, 535-543.
[Li 2011] Li, Z.; Galvin, B.D.; Raverdy, S.; Carlow, C.K. Identification and characterization of the cofactor-independent phosphoglycerate mutases of Dirofilaria immitis and its Wolbachia endosymbiont (2011), Vet. Parasitol., 176, 350-356.
[Mercaldi 2012] Mercaldi, G.F.; Pereira, H.M; Cordeiro, A.T.; Michels, P.A.M.; Thiemann, O.H. Structural role of the active-site metal in the conformation of Trypanosoma brucei phosphoglycerate mutase (2012), FEBS J., 279, 2012-2021.
[Graham 2002] Graham, D.E.; Xu, H.; White, R.H. A divergent archaeal member of the alkaline phosphatase binuclear metalloenzyme superfamily has phosphoglycerate mutase activity (2002), FEBS Lett., 517, 190-194.
[Zhao 2011] Zhao, Z.; Assmann, S.M. The glycolytic enzyme, phosphoglycerate mutase, has critical roles in stomatal movement, vegetative growth, and pollen production in Arabidopsis thaliana (2011), J. Exp. Bot., 62, 5179-5189.
[Haferkamp 2011] Haferkamp, P. Biochemical studies of enzymes involved in glycolysis of the thermoacidophilic crenarchaeon Sulfolobus solfataricus (2011), PH. D. Thesis Universität Duisburg-Essen, 2011, 0000.
[Roychowdhury 2014] Roychowdhury, A.; Kundu, A.; Gujar, A.; Bose, M.; Das, A.K. Expression, purification, crystallization and preliminary X-ray diffraction studies of phosphoglycerate mutase from Staphylococcus aureus NCTC8325 (2014), Acta Crystallogr. Sect. F, 70, 53-56 .
[Singh 2014] Singh, P.; Kushwaha, S.; Rana, A.; Misra-Bhattacharya, S. Cofactor independent phosphoglycerate mutase of Brugia malayi induces a mixed Th1/Th2 type immune response and inhibits larval development in the host (2014), BioMed Res. Int., 2014, 590281 .
[Roychowdhury 2015] Roychowdhury, A.; Kundu, A.; Bose, M.; Gujar, A.; Mukherjee, S.; Das, A. Complete catalytic cycle of cofactor-independent phosphoglycerate mutase involves a spring-loaded mechanism (2015), FEBS J., 282, 1097-1110 .
[la Cruz 2018] la Cruz, A.; Sanabria-Chanaga, E.; Yepez-Mulia, L.; Castillo, R.; Hernandez-Campos, A.; Najera, H.; Avitia-Dominguez, C.; Sierra-Campos, E.; Valdez-Solana, M.; Tellez-Valencia, A. Structural characterization, biochemical, inhibition and computational studies of Entamoeba histolytica phosphoglycerate mutase finding hits for a new antiamoebic drug (2018), Med. Chem. Res., 27, 1705-1716 .
[Singh 2018] Singh, M.; Jamal, F.; Dubey, A.; Shivam, P.; Kumari, S.; Pushpanjal, P.; Ahmed, G.; Dikhit, M.; Narayan, S.; Das, V.; Pandey, K.; Sinha, K.; Das, P.; Singh, S. Co-factor-independent phosphoglycerate mutase of Leishmania donovani modulates macrophage signalling and promotes T-cell repertoires bearing epitopes for both MHC-I and MHC-II (2018), Parasitology, 145, 292-306 .
[Tandon 2018] Tandon, R.; Chandra, S.; Baharia, R.; Misra, P.; Das, S.; Rawat, K.; Siddiqi, M.; Sundar, S.; Dube, A. Molecular, biochemical characterization and assessment of immunogenic potential of cofactor-independent phosphoglycerate mutase against Leishmania donovani A step towards exploring novel vaccine candidate (2018), Parasitology, 145, 508-526 .
[Crowther 2014] Crowther, G.; Booker, M.; He, M.; Li, T.; Raverdy, S.; Novelli, J.; He, P.; Dale, N.; Fife, A.; Barker Jr., R.; Kramer, M.; Van Voorhis, W.; Carlow, C.; Wang, M. Cofactor-independent phosphoglycerate mutase from nematodes has limited druggability, as revealed by two high-throughput screens (2014), PLoS Negl. Trop. Dis., 8, e2628 .
[Lin 2019] Lin, D.; Zhang, L.; Mei, J.; Chen, J.; Piao, Z.; Lee, G.; Dong, Y. Mutation of the rice TCM12 gene encoding 2,3-bisphosphoglycerate-independent phosphoglycerate mutase affects chlorophyll synthesis, photosynthesis and chloroplast development at seedling stage at low temperatures (2019), Plant Biol., 21, 585-594.